# hsa-miR-6741-3p

Organism: Homo sapiens
Source: miRTarBase
Content: experimentally tested microRNA to target interactions; genes are those of the organism named

Weak evidence from HITS-CLIP, PMID 19536157 (7):
DIP2A THBS2 GPT2 PCYT1B YWHAH-AS1 FAM193A PCDHA6

Weak evidence from HITS-CLIP, PMID 23313552 (5):
- GNE (glucosamine (UDP-N-acetyl)-2-epimerase/N-acetylmannosamine kinase)
- SLC35E1 (solute carrier family 35 member E1)
- IL6R (interleukin 6 receptor)
- APOL1 (apolipoprotein L1)
- NLK (nemo like kinase)

Weak evidence from HITS-CLIP, PMID 23824327 (195):
CCDC142, SGPP2, VSIG2, EXOSC10, SVOP, RAB27A, SLC10A6, KCNJ6, ZNF431, SLC25A51, SYNRG, FMC1-LUC7L2, COMMD9, PDLIM3, KCMF1, ITPRIPL1, ENSA, PSMB2, RNF11, POLQ, PI4K2B, CDC14B, CNBP, CFAP300, GNB4,
ARL10, MAGEB4, MELK, RAB40B, SERPINC1, SLC60A2, RAB9A, NQO2, GARIN1A, GLYAT, MTMR10, PLEKHM3, C6orf132, C17orf75, ABHD2, OPTN, ZNF85, TSKU, DIS3L, PITPNM3, FAM110A, EPHX2, SHISA6, SEMA3E, IL10RB,
STXBP2, ATP6AP1L, CALHM5, HSD17B12, POC1A, ZNF561, H2AC12, KRABD2, ZNF417, FAM120AOS, MRPL36, GINM1, METTL14, MYO1F, METTL2B, SRARP, PEX5L, SLC43A2, MCM4, ZNF485, ZNF682, LINC02902, ACSL6, GSTM3, COA8,
ZFP82, CDH8, VSIG1, PSMB5, TECPR1, NUP93, TRMT10B, ZNF101, CAPZA2, OGFOD1, GATA6, DENND5B, GJD3, ATP9A, C8orf17, C3, DNAJC22, ZNF652, TSPAN14, MCTS1, DSG3, LINC00598, ZNF439, ZNF841, TAS2R5,
SNRPD1, TXLNB, ZBTB25, TUBD1, TSPAN6, PLXNA3, PPP5D1P, YIPF5, XKR4, RBM23, PRPF4, PNMA8A, CIAO1, FOXK1, ONECUT3, LRRC8B, CCS, SGO1, UGGT1, ARHGEF39, KIAA1614, HEYL, FGFR1, TPCN2, LDLR,
MSANTD4, LUC7L2, NWD1, USP49, MAPK1, CDK4, ZNF284, TIMM29, FXN, NKAP, SMYD4, ZNF655, HMGB1, ZNF419, SMG7, LIN52, LIMS1, G6PC1, TAF1B, RNF222, ABCB5, DDX19B, SLC5A12, KLHL7, HINFP,
RRP36, ERAP2, SLC1A5, SF3B1, KDM5A, ZNF333, ST3GAL2, AKR1D1, ERGIC1, RSPH3, TEP1, EDARADD, LRIG2, TMIGD2, SMG1, WDR31, FGFR1OP2, MAP7, QRSL1, TPGS1, DNAAF10, RSBN1L, EMX2, HPSE, SP110,
PNPT1, NPTXR, MAVS, PACS1, ATG14, ARHGAP29, RAB10, CDKN3, TRIM72, RPL34, TIPE1, VSTM4, OXA1L, VEZT, SCO1, PROSER2, ZNF207, MED7, GK5, TMCO1

Weak evidence from HITS-CLIP, PMID 24906430 (5):
BTN3A2 CRISPLD2 PHLDA3 RHBDL2 SNX22

Weak evidence from HITS-CLIP, PMID 27418678 (5):
- APTX (aprataxin)
- WASF2 (WASP family member 2)
- PXMP4 (peroxisomal membrane protein 4)
- ZNF556 (zinc finger protein 556)
- RNF149 (ring finger protein 149)

Weak evidence from PAR-CLIP, PMID 20371350 (1):
MACC1

Weak evidence from PAR-CLIP, PMID 21572407 (5):
CNKSR3, CRK, DNAJC28, ORC6, SLC35F5

Weak evidence from PAR-CLIP, PMID 22012620 (2):
TWNK, NAGK

Weak evidence from PAR-CLIP, PMID 23446348 (2):
NCAPD2, SACK1D

Weak evidence from PAR-CLIP, PMID 23592263 (3):
VAV3, ETV3, AGPAT5

Weak evidence from PAR-CLIP, PMID 26701625 (3):
CHERP PCGF3 NPLOC4

Weak evidence from PAR-CLIP, PMID 27292025 (4):
- EEF2K (eukaryotic elongation factor 2 kinase)
- EMC3 (ER membrane protein complex subunit 3)
- IFITM3 (interferon induced transmembrane protein 3)
- LYSET (lysosomal enzyme trafficking factor)
